Escherichia coli serotype O:149/Shigella boydii serotype O1 O antigen biosynthesis (MetaCyc pathway; reactions matched in BKMS-react)

- UDP-N-acetylglucosamine-undecaprenyl-phosphate N-acetylglucosaminephosphotransferase (EC 2.7.8.33) [Escherichia coli K-12 wecA; Bacillus subtilis subsp. subtilis str. 168 tagO]: UDP-N-acetyl-alpha-D-glucosamine + ditrans,octacis-undecaprenyl phosphate = UMP + N-acetyl-alpha-D-glucosaminyl-diphospho-ditrans,octacis-undecaprenol
   note: natural substrates
   ids: KEGG R08856; MetaCyc GLCNACPTRANS-RXN; BRENDA BR49478
-  (EC 2.4.1): UDP-N-acetyl-alpha-D-glucosamine + beta-L-Rha-(1rarr4)-alpha-D-GlcNAc-PP-Und = UDP + beta-D-GlcNAc-(1rarr3)-beta-L-Rha-(1rarr4)-alpha-D-GlcNAc-PP-Und + H+
   note: natural substrates
   ids: MetaCyc RXN-22297
-  (EC 2.4.1): dTDP-beta-L-rhamnose + alpha-D-GlcNAc-PP-Und = beta-L-Rha-(1rarr4)-alpha-D-GlcNAc-PP-Und + dTDP + H+
   note: natural substrates
   ids: MetaCyc RXN-21869
-  (EC 2.5.1): phosphoenolpyruvate + beta-D-GlcNAc-(1rarr3)-beta-L-Rha-(1rarr4)-alpha-D-GlcNAc-PP-Und = beta-D-GlcNAc46Pyr-(1rarr3)-beta-L-Rha-(1rarr4)-alpha-D-GlcNAc-PP-Und + phosphate
   note: natural substrates
   ids: MetaCyc RXN-22298
- no enzyme assigned: beta-D-GlcNAc46Pyr-(1rarr3)-beta-L-Rha-(1rarr4)-alpha-D-GlcNAc-PP-Und + H+ = beta-D-GlcNAc46Pyr-(1rarr3)-beta-L-Rha-(1rarr4)-alpha-D-GlcNAc-PP-Und + H+
   note: natural substrates
   ids: MetaCyc RXN-22299
-  (EC 2.4.99): beta-D-GlcNAc46Pyr-(1rarr3)-beta-L-Rha-(1rarr4)-alpha-D-GlcNAc-PP-Und = Escherichia coli serotype O:149 O antigen + di-trans,octa-cis-undecaprenyl diphosphate + H+
   note: natural substrates, protein
   ids: MetaCyc RXN-22300
Gene names in square brackets are Swiss-Prot proteins with that EC number.